MNXR200175: reaction in the MetaNetX namespace

Reaction: L-pipecolate adenylate + (4R,6S,7R,8S,10S,12E,14R,17S,18S,19S,20E)-21-[(3R,4R)-3,4-dihydroxycyclohexyl]-14-ethyl-7,17,19-trihydroxy-6,8-dimethoxy-4,10,12,18,20-pentamethyl-3,15-dioxohenicosa-12,20-dienoyl--[FkbA polyketide synthase] + non-ribosomal peptide synthase FkbP = FkbA polyketide synthase + 1-[(4R,6S,7R,8S,10S,12E,14R,17S,18S,19S,20E)-21-[(3R,4R)-3,4-dihydroxycyclohexyl]-14-ethyl-7,17,19-trihydroxy-6,8-dimethoxy-4,10,12,18,20-pentamethyl-3,15-dioxohenicosa-12,20-dienoyl]piperidine-2-carboxy-[non-ribosomal peptide synthase FkbP] + 2 H(+) + AMP
Mass and charge balanced.

The same reaction in each source database:
- MetaCyc RXN-23635: (4R,6S,7R,8S,10S,12E,14R,17S,18S,19S,20E)-21-[(3R,4R)-3,4-dihydroxycyclohexyl]-14-ethyl-7,17,19-trihydroxy-6,8-dimethoxy-4,10,12,18,20-pentamethyl-3,15-dioxohenicosa-12,20-dienoyl--[FkbA polyketide synthase] + L-pipecolate adenylate + non-ribosomal peptide synthase FkbP => 1-[(4R,6S,7R,8S,10S,12E,14R,17S,18S,19S,20E)-21-[(3R,4R)-3,4-dihydroxycyclohexyl]-14-ethyl-7,17,19-trihydroxy-6,8-dimethoxy-4,10,12,18,20-pentamethyl-3,15-dioxohenicosa-12,20-dienoyl]piperidine-2-carboxy-[non-ribosomal peptide synthase FkbP] + FkbA polyketide synthase + AMP + 2 H+
